Organism: Salmonella heidelberg (strain SL476)

Sub-pathway: D-ribulose 5-phosphate from D-glucose 6-phosphate (oxidative stage)
Step 2 of 3: 6-phosphogluconolactonase, gene pgl (SeHA_C0912), UniProt B4TC39, EC 3.1.1.31
  6-phospho-D-glucono-1,5-lactone + H2O = 6-phospho-D-gluconate + H(+) [RHEA:12556]
  Function: Catalyzes the hydrolysis of 6-phosphogluconolactone to 6-phosphogluconate.
  Evidence for the pathway: by sequence model

Pathway: pentose phosphate pathway (carbohydrate degradation) in Salmonella heidelberg (strain SL476).
